Participants:
- tauroursodeoxycholate: CHEBI:132028; formula C26H44NO6S, charge -1; SMILES C[C@H](CCC(=O)NCCS(=O)(=O)[O-])[C@H]1CC[C@H]2[C@@H]3[C@@H](O)C[C@@H]4C[C@H](O)CC[C@]4(C)[C@H]3CC[C@]12C
- NADP(+) [NADP(3−)]: CHEBI:58349; formula C21H25N7O17P3, charge -3; SMILES NC(=O)c1ccc[n+]([C@@H]2O[C@H](COP(=O)([O-])OP(=O)([O-])OC[C@H]3O[C@@H](n4cnc5c(N)ncnc54)[C@H](OP(=O)([O-])[O-])[C@@H]3O)[C@@H](O)[C@H]2O)c1
- 7-oxotaurolithocholate: CHEBI:137724; formula C26H42NO6S, charge -1; SMILES C[C@H](CCC(=O)NCCS(=O)(=O)[O-])[C@H]1CC[C@H]2[C@@H]3C(=O)C[C@@H]4C[C@H](O)CC[C@]4(C)[C@H]3CC[C@]12C
- NADPH [NADPH(4−)]: CHEBI:57783; formula C21H26N7O17P3, charge -4; SMILES NC(=O)C1=CN([C@@H]2O[C@H](COP(=O)([O-])OP(=O)([O-])OC[C@H]3O[C@@H](n4cnc5c(N)ncnc54)[C@H](OP(=O)([O-])[O-])[C@@H]3O)[C@@H](O)[C@H]2O)C=CC1
- H(+) [hydron]: CHEBI:15378; formula H, charge 1; SMILES [H+]
Reaction SMILES (left to right): [H][C@@]12C[C@H](O)CC[C@]1(C)[C@@]1([H])CC[C@@]3(C)[C@@]([H])(CC[C@]3([H])[C@H](C)CCC(=O)NCCS(=O)(=O)[O-])[C@]1([H])[C@@H](O)C2.NC(=O)C1=CC=C[N+]([C@@H]2O[C@H](COP(=O)([O-])OP(=O)([O-])OC[C@H]3O[C@@H](N4C=NC5=C4N=CN=C5N)[C@H](OP(=O)([O-])[O-])[C@@H]3O)[C@@H](O)[C@H]2O)=C1>>[H][C@]12CC(=O)[C@]3([H])[C@]([H])(CC[C@@]4(C)[C@@]3([H])CC[C@]4([H])[C@H](C)CCC(=O)NCCS(=O)(=O)[O-])[C@@]1(C)CC[C@@H](O)C2.NC(=O)C1=CN([C@@H]2O[C@H](COP(=O)([O-])OP(=O)([O-])OC[C@H]3O[C@@H](N4C=NC5=C4N=CN=C5N)[C@H](OP(=O)([O-])[O-])[C@@H]3O)[C@@H](O)[C@H]2O)C=CC1.[H+]
Status: approved, chemically balanced.

Enzymes curated in Swiss-Prot (9 proteins, 9 organisms):
- Homo sapiens (Human): HSD11B1, 11-beta-hydroxysteroid dehydrogenase 1 (P28845; physiological direction right-to-left; experimental; PMID:21453287)
- Bos taurus (Bovine): 11-beta-hydroxysteroid dehydrogenase 1 (Q8HZJ8; physiological direction right-to-left; by similarity)
- Cavia porcellus (Guinea pig): HSD11B1, 11-beta-hydroxysteroid dehydrogenase 1 (Q6QLL4; physiological direction right-to-left; by similarity)
- Mesocricetus auratus (Golden hamster): HSD11B1, 11-beta-hydroxysteroid dehydrogenase 1 (Q6R0J2; physiological direction right-to-left; by similarity)
- Mus musculus (Mouse): Hsd11b1, 11-beta-hydroxysteroid dehydrogenase 1 (P50172; physiological direction right-to-left; by similarity)
- Oryctolagus cuniculus (Rabbit): HSD11B1, 11-beta-hydroxysteroid dehydrogenase 1 (Q7M3I4; physiological direction right-to-left; by similarity)
- Ovis aries (Sheep): HSD11B1, 11-beta-hydroxysteroid dehydrogenase 1 (P51975; physiological direction right-to-left; by similarity)
- Rattus norvegicus (Rat): Hsd11b1, 11-beta-hydroxysteroid dehydrogenase 1 (P16232; physiological direction right-to-left; by similarity)
- Saimiri sciureus (Common squirrel monkey): HSD11B1, 11-beta-hydroxysteroid dehydrogenase 1 (Q29608; physiological direction right-to-left; by similarity)

Literature: PMID:21453287

These participants make up RHEA:68980: tauroursodeoxycholate + NADP(+) = 7-oxotaurolithocholate + NADPH + H(+)
Gene Ontology function: GO:0047022 7-beta-hydroxysteroid dehydrogenase (NADP+) activity
Specific form of: a 7beta-hydroxysteroid + NADP(+) = a 7-oxosteroid + NADPH + H(+) (RHEA:20233)
